HNRNPAB: innate immunity interactions
Curated in InnateDB. Organism: Homo sapiens.

- RNF2 (RING1B) physically associates with HNRNPAB (physical association). coimmunoprecipitation, epithelial cell, prostate gland, PMID 24457600